Signed pathway graph from Reactome. Organism: Homo sapiens.

- DPN activates or gives rise to (+) L-2-Aminoadipate; L-Glutamate; L-2-Aminoadipate 6-semialdehyde; H+; Acetoacetyl-CoA; NADH
- FAD activates or gives rise to (+) Crotonyl-CoA; CO2; FADH2
- Glutaryl-CoA activates or gives rise to (+) Crotonyl-CoA; CO2; FADH2
- Crotonyl-CoA activates or gives rise to (+) (S)-3-Hydroxybutyryl-CoA
- L-Lysine activates or gives rise to (+) TPN; Saccharopine; H2O
- TPNH activates or gives rise to (+) TPN; Saccharopine; H2O
- lysine-ketoglutarate reductase /saccharopine dehydrogenase homotetramer activates or gives rise to (+) H2O; L-2-Aminoadipate 6-semialdehyde
- AADAT activates or gives rise to (+) 2-Oxoadipate
- SLC25A21 activates or gives rise to (+) 2-Oxoglutarate
- enoyl-CoA hydratase hexamer activates or gives rise to (+) (S)-3-Hydroxybutyryl-CoA
- glutaryl-CoA dehydrogenase holoenzyme tetramer activates or gives rise to (+) FADH2
- short chain 3-hydroxyacyl-CoA dehydrogenase homodimer activates or gives rise to (+) NADH
- 2-Oxoglutarate activates or gives rise to (+) L-Glutamate; TPN; Saccharopine; H2O; 2-Oxoadipate
- H2O activates or gives rise to (+) NADH; L-Glutamate; H+; L-2-Aminoadipate 6-semialdehyde; (S)-3-Hydroxybutyryl-CoA
- (S)-3-Hydroxybutyryl-CoA activates or gives rise to (+) H+; Acetoacetyl-CoA; NADH
- Saccharopine activates or gives rise to (+) NADH; L-Glutamate; H+; L-2-Aminoadipate 6-semialdehyde
- L-2-Aminoadipate 6-semialdehyde activates or gives rise to (+) L-2-Aminoadipate; NADH; H+
- H+ activates or gives rise to (+) TPN; Saccharopine; H2O
- L-2-Aminoadipate activates or gives rise to (+) L-Glutamate; 2-Oxoadipate
- 2-Oxoadipate activates or gives rise to (+) 2-Oxoadipate; 2-Oxoglutarate

Genes (2): AADAT, SLC25A21

Pathway: Lysine catabolism